vap (ZFIN:ZDB-GENE-090313-42)
Organism: Danio rerio
Type: Gene Ontology causal activity model

Annotated activities:
- vap acts causally upstream of or within erythrocyte differentiation [mutant phenotype: PMID 22510405]
- vap acts causally upstream of or within hemoglobin biosynthetic process [mutant phenotype: PMID 22510405]
- vap acts causally upstream of or within angiogenesis [mutant phenotype: PMID 22510405]
Other statements:
- vap (located in membrane) [direct assay: PMID 22510405]